# (1R)-(2-Amino-1-hydroxyethyl)phosphonate <=> (E)-2-Aminoethenylphosphonate + H2O
KEGG reaction R13193

Equation:
(1R)-(2-Amino-1-hydroxyethyl)phosphonate <=> (E)-2-Aminoethenylphosphonate + H2O

Compounds:
  H2O (C00001, H2O)
  (1R)-(2-Amino-1-hydroxyethyl)phosphonate (C22696, C2H8NO4P)
  (E)-2-Aminoethenylphosphonate (C22697)

Enzymes:
  (R)-1-hydroxy-2-aminoethylphosphonate ammonia-lyase (EC 4.3.1.33)

Comment:
  the first step of two-step reaction (see R13195, R13193+R13194)
